CHST7: pathway-derived functional interactions
Reactome functional interaction network. Organism: Homo sapiens.

CHST7 acts on [catalysis] BCAN, BGN, CSPG4, CSPG5, DCN, NCAN, VCAN.